Pathway: lipopolysaccharide metabolism
Organism: Escherichia coli (strain K12 / MC4100 / BW2952)

Class: Bacterial outer membrane biogenesis

Member: Lipopolysaccharide core heptose(II)-phosphate phosphatase, gene ais (BWG_2025), UniProt C4ZU94, EC 3.1.3.-
  Location: Periplasm
  Function: Catalyzes the dephosphorylation of heptose(II) of the outer membrane lipopolysaccharide core.
  Evidence for the pathway: by sequence model
